Curated chemical-gene interactions, Comparative Toxicogenomics Database (part 93 of 110)
Organism: Homo sapiens

- [NOG protein co-treated with trichostatin A co-treated with the compound co-treated with 4-(5-benzo(1,3)dioxol-5-yl-4-pyridin-2-yl-1H-imidazol-2-yl)benzamide] results in decreased expression of ZFHX4 mRNA (PMID 27188386)
- [NOG protein co-treated with trichostatin A co-treated with the compound co-treated with 4-(5-benzo(1,3)dioxol-5-yl-4-pyridin-2-yl-1H-imidazol-2-yl)benzamide] results in decreased expression of ZFP14 mRNA (PMID 27188386)
- [NOG protein co-treated with trichostatin A co-treated with the compound co-treated with 4-(5-benzo(1,3)dioxol-5-yl-4-pyridin-2-yl-1H-imidazol-2-yl)benzamide] results in decreased expression of ZFP2 mRNA (PMID 27188386)
- [NOG protein co-treated with trichostatin A co-treated with the compound co-treated with 4-(5-benzo(1,3)dioxol-5-yl-4-pyridin-2-yl-1H-imidazol-2-yl)benzamide] results in decreased expression of ZFP30 mRNA (PMID 27188386)
- [NOG protein co-treated with trichostatin A co-treated with the compound co-treated with 4-(5-benzo(1,3)dioxol-5-yl-4-pyridin-2-yl-1H-imidazol-2-yl)benzamide] results in decreased expression of ZFP37 mRNA (PMID 27188386)
- [NOG protein co-treated with trichostatin A co-treated with the compound co-treated with 4-(5-benzo(1,3)dioxol-5-yl-4-pyridin-2-yl-1H-imidazol-2-yl)benzamide] results in decreased expression of ZFP69B mRNA (PMID 27188386)
- [NOG protein co-treated with trichostatin A co-treated with the compound co-treated with 4-(5-benzo(1,3)dioxol-5-yl-4-pyridin-2-yl-1H-imidazol-2-yl)benzamide] results in decreased expression of ZFR mRNA (PMID 27188386)
- [NOG protein co-treated with trichostatin A co-treated with the compound co-treated with 4-(5-benzo(1,3)dioxol-5-yl-4-pyridin-2-yl-1H-imidazol-2-yl)benzamide] results in decreased expression of ZFYVE16 mRNA (PMID 27188386)
- [NOG protein co-treated with trichostatin A co-treated with the compound co-treated with 4-(5-benzo(1,3)dioxol-5-yl-4-pyridin-2-yl-1H-imidazol-2-yl)benzamide] results in decreased expression of ZIC2 mRNA (PMID 27188386)
- [NOG protein co-treated with trichostatin A co-treated with the compound co-treated with 4-(5-benzo(1,3)dioxol-5-yl-4-pyridin-2-yl-1H-imidazol-2-yl)benzamide] results in decreased expression of ZKSCAN5 mRNA (PMID 27188386)
- [NOG protein co-treated with trichostatin A co-treated with the compound co-treated with 4-(5-benzo(1,3)dioxol-5-yl-4-pyridin-2-yl-1H-imidazol-2-yl)benzamide] results in decreased expression of ZMYM5 mRNA (PMID 27188386)
- [NOG protein co-treated with trichostatin A co-treated with the compound co-treated with 4-(5-benzo(1,3)dioxol-5-yl-4-pyridin-2-yl-1H-imidazol-2-yl)benzamide] results in decreased expression of ZMYM6 mRNA (PMID 27188386)
- [NOG protein co-treated with trichostatin A co-treated with the compound co-treated with 4-(5-benzo(1,3)dioxol-5-yl-4-pyridin-2-yl-1H-imidazol-2-yl)benzamide] results in decreased expression of ZMYND11 mRNA (PMID 27188386)
- [NOG protein co-treated with trichostatin A co-treated with the compound co-treated with 4-(5-benzo(1,3)dioxol-5-yl-4-pyridin-2-yl-1H-imidazol-2-yl)benzamide] results in decreased expression of ZNF101 mRNA (PMID 27188386)
- [NOG protein co-treated with trichostatin A co-treated with the compound co-treated with 4-(5-benzo(1,3)dioxol-5-yl-4-pyridin-2-yl-1H-imidazol-2-yl)benzamide] results in decreased expression of ZNF214 mRNA (PMID 27188386)
- [NOG protein co-treated with trichostatin A co-treated with the compound co-treated with 4-(5-benzo(1,3)dioxol-5-yl-4-pyridin-2-yl-1H-imidazol-2-yl)benzamide] results in decreased expression of ZNF219 mRNA (PMID 27188386)
- [NOG protein co-treated with trichostatin A co-treated with the compound co-treated with 4-(5-benzo(1,3)dioxol-5-yl-4-pyridin-2-yl-1H-imidazol-2-yl)benzamide] results in decreased expression of ZNF226 mRNA (PMID 27188386)
- [NOG protein co-treated with trichostatin A co-treated with the compound co-treated with 4-(5-benzo(1,3)dioxol-5-yl-4-pyridin-2-yl-1H-imidazol-2-yl)benzamide] results in decreased expression of ZNF22 mRNA (PMID 27188386)
- [NOG protein co-treated with trichostatin A co-treated with the compound co-treated with 4-(5-benzo(1,3)dioxol-5-yl-4-pyridin-2-yl-1H-imidazol-2-yl)benzamide] results in decreased expression of ZNF254 mRNA (PMID 27188386)
- [NOG protein co-treated with trichostatin A co-treated with the compound co-treated with 4-(5-benzo(1,3)dioxol-5-yl-4-pyridin-2-yl-1H-imidazol-2-yl)benzamide] results in decreased expression of ZNF287 mRNA (PMID 27188386)
- [NOG protein co-treated with trichostatin A co-treated with the compound co-treated with 4-(5-benzo(1,3)dioxol-5-yl-4-pyridin-2-yl-1H-imidazol-2-yl)benzamide] results in decreased expression of ZNF385B mRNA (PMID 27188386)
- [NOG protein co-treated with trichostatin A co-treated with the compound co-treated with 4-(5-benzo(1,3)dioxol-5-yl-4-pyridin-2-yl-1H-imidazol-2-yl)benzamide] results in decreased expression of ZNF385D mRNA (PMID 27188386)
- [NOG protein co-treated with trichostatin A co-treated with the compound co-treated with 4-(5-benzo(1,3)dioxol-5-yl-4-pyridin-2-yl-1H-imidazol-2-yl)benzamide] results in decreased expression of ZNF397 mRNA (PMID 27188386)
- [NOG protein co-treated with trichostatin A co-treated with the compound co-treated with 4-(5-benzo(1,3)dioxol-5-yl-4-pyridin-2-yl-1H-imidazol-2-yl)benzamide] results in decreased expression of ZNF415 mRNA (PMID 27188386)
- [NOG protein co-treated with trichostatin A co-treated with the compound co-treated with 4-(5-benzo(1,3)dioxol-5-yl-4-pyridin-2-yl-1H-imidazol-2-yl)benzamide] results in decreased expression of ZNF436-AS1 mRNA (PMID 27188386)
- [NOG protein co-treated with trichostatin A co-treated with the compound co-treated with 4-(5-benzo(1,3)dioxol-5-yl-4-pyridin-2-yl-1H-imidazol-2-yl)benzamide] results in decreased expression of ZNF436 mRNA (PMID 27188386)
- [NOG protein co-treated with trichostatin A co-treated with the compound co-treated with 4-(5-benzo(1,3)dioxol-5-yl-4-pyridin-2-yl-1H-imidazol-2-yl)benzamide] results in decreased expression of ZNF439 mRNA (PMID 27188386)
- [NOG protein co-treated with trichostatin A co-treated with the compound co-treated with 4-(5-benzo(1,3)dioxol-5-yl-4-pyridin-2-yl-1H-imidazol-2-yl)benzamide] results in decreased expression of ZNF43 mRNA (PMID 27188386)
- [NOG protein co-treated with trichostatin A co-treated with the compound co-treated with 4-(5-benzo(1,3)dioxol-5-yl-4-pyridin-2-yl-1H-imidazol-2-yl)benzamide] results in decreased expression of ZNF441 mRNA (PMID 27188386)
- [NOG protein co-treated with trichostatin A co-treated with the compound co-treated with 4-(5-benzo(1,3)dioxol-5-yl-4-pyridin-2-yl-1H-imidazol-2-yl)benzamide] results in decreased expression of ZNF503 mRNA (PMID 27188386)
- [NOG protein co-treated with trichostatin A co-treated with the compound co-treated with 4-(5-benzo(1,3)dioxol-5-yl-4-pyridin-2-yl-1H-imidazol-2-yl)benzamide] results in decreased expression of ZNF518B mRNA (PMID 27188386)
- [NOG protein co-treated with trichostatin A co-treated with the compound co-treated with 4-(5-benzo(1,3)dioxol-5-yl-4-pyridin-2-yl-1H-imidazol-2-yl)benzamide] results in decreased expression of ZNF521 mRNA (PMID 27188386)
- [NOG protein co-treated with trichostatin A co-treated with the compound co-treated with 4-(5-benzo(1,3)dioxol-5-yl-4-pyridin-2-yl-1H-imidazol-2-yl)benzamide] results in decreased expression of ZNF529 mRNA (PMID 27188386)
- [NOG protein co-treated with trichostatin A co-treated with the compound co-treated with 4-(5-benzo(1,3)dioxol-5-yl-4-pyridin-2-yl-1H-imidazol-2-yl)benzamide] results in decreased expression of ZNF532 mRNA (PMID 27188386)
- [NOG protein co-treated with trichostatin A co-treated with the compound co-treated with 4-(5-benzo(1,3)dioxol-5-yl-4-pyridin-2-yl-1H-imidazol-2-yl)benzamide] results in decreased expression of ZNF555 mRNA (PMID 27188386)
- [NOG protein co-treated with trichostatin A co-treated with the compound co-treated with 4-(5-benzo(1,3)dioxol-5-yl-4-pyridin-2-yl-1H-imidazol-2-yl)benzamide] results in decreased expression of ZNF564 mRNA (PMID 27188386)
- [NOG protein co-treated with trichostatin A co-treated with the compound co-treated with 4-(5-benzo(1,3)dioxol-5-yl-4-pyridin-2-yl-1H-imidazol-2-yl)benzamide] results in decreased expression of ZNF567 mRNA (PMID 27188386)
- [NOG protein co-treated with trichostatin A co-treated with the compound co-treated with 4-(5-benzo(1,3)dioxol-5-yl-4-pyridin-2-yl-1H-imidazol-2-yl)benzamide] results in decreased expression of ZNF569 mRNA (PMID 27188386)
- [NOG protein co-treated with trichostatin A co-treated with the compound co-treated with 4-(5-benzo(1,3)dioxol-5-yl-4-pyridin-2-yl-1H-imidazol-2-yl)benzamide] results in decreased expression of ZNF608 mRNA (PMID 27188386)
- [NOG protein co-treated with trichostatin A co-treated with the compound co-treated with 4-(5-benzo(1,3)dioxol-5-yl-4-pyridin-2-yl-1H-imidazol-2-yl)benzamide] results in decreased expression of ZNF638 mRNA (PMID 27188386)
- [NOG protein co-treated with trichostatin A co-treated with the compound co-treated with 4-(5-benzo(1,3)dioxol-5-yl-4-pyridin-2-yl-1H-imidazol-2-yl)benzamide] results in decreased expression of ZNF655 mRNA (PMID 27188386)
- [NOG protein co-treated with trichostatin A co-treated with the compound co-treated with 4-(5-benzo(1,3)dioxol-5-yl-4-pyridin-2-yl-1H-imidazol-2-yl)benzamide] results in decreased expression of ZNF658 mRNA (PMID 27188386)
- [NOG protein co-treated with trichostatin A co-treated with the compound co-treated with 4-(5-benzo(1,3)dioxol-5-yl-4-pyridin-2-yl-1H-imidazol-2-yl)benzamide] results in decreased expression of ZNF660 mRNA (PMID 27188386)
- [NOG protein co-treated with trichostatin A co-treated with the compound co-treated with 4-(5-benzo(1,3)dioxol-5-yl-4-pyridin-2-yl-1H-imidazol-2-yl)benzamide] results in decreased expression of ZNF706 mRNA (PMID 27188386)
- [NOG protein co-treated with trichostatin A co-treated with the compound co-treated with 4-(5-benzo(1,3)dioxol-5-yl-4-pyridin-2-yl-1H-imidazol-2-yl)benzamide] results in decreased expression of ZNF718 mRNA (PMID 27188386)
- [NOG protein co-treated with trichostatin A co-treated with the compound co-treated with 4-(5-benzo(1,3)dioxol-5-yl-4-pyridin-2-yl-1H-imidazol-2-yl)benzamide] results in decreased expression of ZNF763 mRNA (PMID 27188386)
- [NOG protein co-treated with trichostatin A co-treated with the compound co-treated with 4-(5-benzo(1,3)dioxol-5-yl-4-pyridin-2-yl-1H-imidazol-2-yl)benzamide] results in decreased expression of ZNF776 mRNA (PMID 27188386)
- [NOG protein co-treated with trichostatin A co-treated with the compound co-treated with 4-(5-benzo(1,3)dioxol-5-yl-4-pyridin-2-yl-1H-imidazol-2-yl)benzamide] results in decreased expression of ZNF93 mRNA (PMID 27188386)
- [NOG protein co-treated with trichostatin A co-treated with the compound co-treated with 4-(5-benzo(1,3)dioxol-5-yl-4-pyridin-2-yl-1H-imidazol-2-yl)benzamide] results in decreased expression of ZRANB2 mRNA (PMID 27188386)
- [NOG protein co-treated with trichostatin A co-treated with the compound co-treated with 4-(5-benzo(1,3)dioxol-5-yl-4-pyridin-2-yl-1H-imidazol-2-yl)benzamide] results in decreased expression of ZSCAN16 mRNA (PMID 27188386)
- [NOG protein co-treated with trichostatin A co-treated with the compound co-treated with 4-(5-benzo(1,3)dioxol-5-yl-4-pyridin-2-yl-1H-imidazol-2-yl)benzamide] results in decreased expression of ZSCAN23 mRNA (PMID 27188386)
- [NOG protein co-treated with trichostatin A co-treated with the compound co-treated with 4-(5-benzo(1,3)dioxol-5-yl-4-pyridin-2-yl-1H-imidazol-2-yl)benzamide] results in increased expression of NOG mRNA (PMID 27188386, 27188386)
- [NOG protein co-treated with trichostatin A co-treated with the compound co-treated with 4-(5-benzo(1,3)dioxol-5-yl-4-pyridin-2-yl-1H-imidazol-2-yl)benzamide] results in increased expression of NOP16 mRNA (PMID 27188386)
- [NOG protein co-treated with trichostatin A co-treated with the compound co-treated with 4-(5-benzo(1,3)dioxol-5-yl-4-pyridin-2-yl-1H-imidazol-2-yl)benzamide] results in increased expression of NOTCH2NLA mRNA (PMID 27188386)
- [NOG protein co-treated with trichostatin A co-treated with the compound co-treated with 4-(5-benzo(1,3)dioxol-5-yl-4-pyridin-2-yl-1H-imidazol-2-yl)benzamide] results in increased expression of NPNT mRNA (PMID 27188386)
- [NOG protein co-treated with trichostatin A co-treated with the compound co-treated with 4-(5-benzo(1,3)dioxol-5-yl-4-pyridin-2-yl-1H-imidazol-2-yl)benzamide] results in increased expression of NPPB mRNA (PMID 27188386)
- [NOG protein co-treated with trichostatin A co-treated with the compound co-treated with 4-(5-benzo(1,3)dioxol-5-yl-4-pyridin-2-yl-1H-imidazol-2-yl)benzamide] results in increased expression of NPR3 mRNA (PMID 27188386)
- [NOG protein co-treated with trichostatin A co-treated with the compound co-treated with 4-(5-benzo(1,3)dioxol-5-yl-4-pyridin-2-yl-1H-imidazol-2-yl)benzamide] results in increased expression of NPTX2 mRNA (PMID 27188386)
- [NOG protein co-treated with trichostatin A co-treated with the compound co-treated with 4-(5-benzo(1,3)dioxol-5-yl-4-pyridin-2-yl-1H-imidazol-2-yl)benzamide] results in increased expression of NPY mRNA (PMID 27188386)
- [NOG protein co-treated with trichostatin A co-treated with the compound co-treated with 4-(5-benzo(1,3)dioxol-5-yl-4-pyridin-2-yl-1H-imidazol-2-yl)benzamide] results in increased expression of NQO1 mRNA (PMID 27188386)
- [NOG protein co-treated with trichostatin A co-treated with the compound co-treated with 4-(5-benzo(1,3)dioxol-5-yl-4-pyridin-2-yl-1H-imidazol-2-yl)benzamide] results in increased expression of NR2F1 mRNA (PMID 27188386)
- [NOG protein co-treated with trichostatin A co-treated with the compound co-treated with 4-(5-benzo(1,3)dioxol-5-yl-4-pyridin-2-yl-1H-imidazol-2-yl)benzamide] results in increased expression of NRIP1 mRNA (PMID 27188386)
- [NOG protein co-treated with trichostatin A co-treated with the compound co-treated with 4-(5-benzo(1,3)dioxol-5-yl-4-pyridin-2-yl-1H-imidazol-2-yl)benzamide] results in increased expression of NRP1 mRNA (PMID 27188386)
- [NOG protein co-treated with trichostatin A co-treated with the compound co-treated with 4-(5-benzo(1,3)dioxol-5-yl-4-pyridin-2-yl-1H-imidazol-2-yl)benzamide] results in increased expression of NRP2 mRNA (PMID 27188386)
- [NOG protein co-treated with trichostatin A co-treated with the compound co-treated with 4-(5-benzo(1,3)dioxol-5-yl-4-pyridin-2-yl-1H-imidazol-2-yl)benzamide] results in increased expression of NTM mRNA (PMID 27188386)
- [NOG protein co-treated with trichostatin A co-treated with the compound co-treated with 4-(5-benzo(1,3)dioxol-5-yl-4-pyridin-2-yl-1H-imidazol-2-yl)benzamide] results in increased expression of NUDT4 mRNA (PMID 27188386)
- [NOG protein co-treated with trichostatin A co-treated with the compound co-treated with 4-(5-benzo(1,3)dioxol-5-yl-4-pyridin-2-yl-1H-imidazol-2-yl)benzamide] results in increased expression of OLFML3 mRNA (PMID 27188386)
- [NOG protein co-treated with trichostatin A co-treated with the compound co-treated with 4-(5-benzo(1,3)dioxol-5-yl-4-pyridin-2-yl-1H-imidazol-2-yl)benzamide] results in increased expression of OPCML mRNA (PMID 27188386)
- [NOG protein co-treated with trichostatin A co-treated with the compound co-treated with 4-(5-benzo(1,3)dioxol-5-yl-4-pyridin-2-yl-1H-imidazol-2-yl)benzamide] results in increased expression of OPN3 mRNA (PMID 27188386)
- [NOG protein co-treated with trichostatin A co-treated with the compound co-treated with 4-(5-benzo(1,3)dioxol-5-yl-4-pyridin-2-yl-1H-imidazol-2-yl)benzamide] results in increased expression of OSBPL10 mRNA (PMID 27188386)
- [NOG protein co-treated with trichostatin A co-treated with the compound co-treated with 4-(5-benzo(1,3)dioxol-5-yl-4-pyridin-2-yl-1H-imidazol-2-yl)benzamide] results in increased expression of P4HA2 mRNA (PMID 27188386)
- [NOG protein co-treated with trichostatin A co-treated with the compound co-treated with 4-(5-benzo(1,3)dioxol-5-yl-4-pyridin-2-yl-1H-imidazol-2-yl)benzamide] results in increased expression of PADI2 mRNA (PMID 27188386)
- [NOG protein co-treated with trichostatin A co-treated with the compound co-treated with 4-(5-benzo(1,3)dioxol-5-yl-4-pyridin-2-yl-1H-imidazol-2-yl)benzamide] results in increased expression of PALM2AKAP2 mRNA (PMID 27188386)
- [NOG protein co-treated with trichostatin A co-treated with the compound co-treated with 4-(5-benzo(1,3)dioxol-5-yl-4-pyridin-2-yl-1H-imidazol-2-yl)benzamide] results in increased expression of PATJ mRNA (PMID 27188386)
- [NOG protein co-treated with trichostatin A co-treated with the compound co-treated with 4-(5-benzo(1,3)dioxol-5-yl-4-pyridin-2-yl-1H-imidazol-2-yl)benzamide] results in increased expression of PAX3 mRNA (PMID 27188386)
- [NOG protein co-treated with trichostatin A co-treated with the compound co-treated with 4-(5-benzo(1,3)dioxol-5-yl-4-pyridin-2-yl-1H-imidazol-2-yl)benzamide] results in increased expression of PAX7 mRNA (PMID 27188386)
- [NOG protein co-treated with trichostatin A co-treated with the compound co-treated with 4-(5-benzo(1,3)dioxol-5-yl-4-pyridin-2-yl-1H-imidazol-2-yl)benzamide] results in increased expression of PCBP4 mRNA (PMID 27188386)
- [NOG protein co-treated with trichostatin A co-treated with the compound co-treated with 4-(5-benzo(1,3)dioxol-5-yl-4-pyridin-2-yl-1H-imidazol-2-yl)benzamide] results in increased expression of PCDH10 mRNA (PMID 27188386)
- [NOG protein co-treated with trichostatin A co-treated with the compound co-treated with 4-(5-benzo(1,3)dioxol-5-yl-4-pyridin-2-yl-1H-imidazol-2-yl)benzamide] results in increased expression of PCDH7 mRNA (PMID 27188386)
- [NOG protein co-treated with trichostatin A co-treated with the compound co-treated with 4-(5-benzo(1,3)dioxol-5-yl-4-pyridin-2-yl-1H-imidazol-2-yl)benzamide] results in increased expression of PCDH8 mRNA (PMID 27188386)
- [NOG protein co-treated with trichostatin A co-treated with the compound co-treated with 4-(5-benzo(1,3)dioxol-5-yl-4-pyridin-2-yl-1H-imidazol-2-yl)benzamide] results in increased expression of PCDH9 mRNA (PMID 27188386)
- [NOG protein co-treated with trichostatin A co-treated with the compound co-treated with 4-(5-benzo(1,3)dioxol-5-yl-4-pyridin-2-yl-1H-imidazol-2-yl)benzamide] results in increased expression of PCOLCE2 mRNA (PMID 27188386)
- [NOG protein co-treated with trichostatin A co-treated with the compound co-treated with 4-(5-benzo(1,3)dioxol-5-yl-4-pyridin-2-yl-1H-imidazol-2-yl)benzamide] results in increased expression of PDE3A mRNA (PMID 27188386)
- [NOG protein co-treated with trichostatin A co-treated with the compound co-treated with 4-(5-benzo(1,3)dioxol-5-yl-4-pyridin-2-yl-1H-imidazol-2-yl)benzamide] results in increased expression of PDE4DIP mRNA (PMID 27188386)
- [NOG protein co-treated with trichostatin A co-treated with the compound co-treated with 4-(5-benzo(1,3)dioxol-5-yl-4-pyridin-2-yl-1H-imidazol-2-yl)benzamide] results in increased expression of PDE4D mRNA (PMID 27188386)
- [NOG protein co-treated with trichostatin A co-treated with the compound co-treated with 4-(5-benzo(1,3)dioxol-5-yl-4-pyridin-2-yl-1H-imidazol-2-yl)benzamide] results in increased expression of PDGFA mRNA (PMID 27188386)
- [NOG protein co-treated with trichostatin A co-treated with the compound co-treated with 4-(5-benzo(1,3)dioxol-5-yl-4-pyridin-2-yl-1H-imidazol-2-yl)benzamide] results in increased expression of PDGFC mRNA (PMID 27188386)
- [NOG protein co-treated with trichostatin A co-treated with the compound co-treated with 4-(5-benzo(1,3)dioxol-5-yl-4-pyridin-2-yl-1H-imidazol-2-yl)benzamide] results in increased expression of PDGFRA mRNA (PMID 27188386)
- [NOG protein co-treated with trichostatin A co-treated with the compound co-treated with 4-(5-benzo(1,3)dioxol-5-yl-4-pyridin-2-yl-1H-imidazol-2-yl)benzamide] results in increased expression of PDIA5 mRNA (PMID 27188386)
- [NOG protein co-treated with trichostatin A co-treated with the compound co-treated with 4-(5-benzo(1,3)dioxol-5-yl-4-pyridin-2-yl-1H-imidazol-2-yl)benzamide] results in increased expression of PDK1 mRNA (PMID 27188386)
- [NOG protein co-treated with trichostatin A co-treated with the compound co-treated with 4-(5-benzo(1,3)dioxol-5-yl-4-pyridin-2-yl-1H-imidazol-2-yl)benzamide] results in increased expression of PDLIM1 mRNA (PMID 27188386)
- [NOG protein co-treated with trichostatin A co-treated with the compound co-treated with 4-(5-benzo(1,3)dioxol-5-yl-4-pyridin-2-yl-1H-imidazol-2-yl)benzamide] results in increased expression of PDPN mRNA (PMID 27188386)
- [NOG protein co-treated with trichostatin A co-treated with the compound co-treated with 4-(5-benzo(1,3)dioxol-5-yl-4-pyridin-2-yl-1H-imidazol-2-yl)benzamide] results in increased expression of PDYN mRNA (PMID 27188386)
- [NOG protein co-treated with trichostatin A co-treated with the compound co-treated with 4-(5-benzo(1,3)dioxol-5-yl-4-pyridin-2-yl-1H-imidazol-2-yl)benzamide] results in increased expression of PDZRN3 mRNA (PMID 27188386)
- [NOG protein co-treated with trichostatin A co-treated with the compound co-treated with 4-(5-benzo(1,3)dioxol-5-yl-4-pyridin-2-yl-1H-imidazol-2-yl)benzamide] results in increased expression of PELI1 mRNA (PMID 27188386)
- [NOG protein co-treated with trichostatin A co-treated with the compound co-treated with 4-(5-benzo(1,3)dioxol-5-yl-4-pyridin-2-yl-1H-imidazol-2-yl)benzamide] results in increased expression of PERP mRNA (PMID 27188386)
- [NOG protein co-treated with trichostatin A co-treated with the compound co-treated with 4-(5-benzo(1,3)dioxol-5-yl-4-pyridin-2-yl-1H-imidazol-2-yl)benzamide] results in increased expression of PFKP mRNA (PMID 27188386)
- [NOG protein co-treated with trichostatin A co-treated with the compound co-treated with 4-(5-benzo(1,3)dioxol-5-yl-4-pyridin-2-yl-1H-imidazol-2-yl)benzamide] results in increased expression of PFN2 mRNA (PMID 27188386)
- [NOG protein co-treated with trichostatin A co-treated with the compound co-treated with 4-(5-benzo(1,3)dioxol-5-yl-4-pyridin-2-yl-1H-imidazol-2-yl)benzamide] results in increased expression of PGM1 mRNA (PMID 27188386)
- [NOG protein co-treated with trichostatin A co-treated with the compound co-treated with 4-(5-benzo(1,3)dioxol-5-yl-4-pyridin-2-yl-1H-imidazol-2-yl)benzamide] results in increased expression of PGM2L1 mRNA (PMID 27188386)
- [NOG protein co-treated with trichostatin A co-treated with the compound co-treated with 4-(5-benzo(1,3)dioxol-5-yl-4-pyridin-2-yl-1H-imidazol-2-yl)benzamide] results in increased expression of PHF11 mRNA (PMID 27188386)
- [NOG protein co-treated with trichostatin A co-treated with the compound co-treated with 4-(5-benzo(1,3)dioxol-5-yl-4-pyridin-2-yl-1H-imidazol-2-yl)benzamide] results in increased expression of PHLDA1 mRNA (PMID 27188386)
- [NOG protein co-treated with trichostatin A co-treated with the compound co-treated with 4-(5-benzo(1,3)dioxol-5-yl-4-pyridin-2-yl-1H-imidazol-2-yl)benzamide] results in increased expression of PHLDA2 mRNA (PMID 27188386)
- [NOG protein co-treated with trichostatin A co-treated with the compound co-treated with 4-(5-benzo(1,3)dioxol-5-yl-4-pyridin-2-yl-1H-imidazol-2-yl)benzamide] results in increased expression of PIM1 mRNA (PMID 27188386)
- [NOG protein co-treated with trichostatin A co-treated with the compound co-treated with 4-(5-benzo(1,3)dioxol-5-yl-4-pyridin-2-yl-1H-imidazol-2-yl)benzamide] results in increased expression of PITX2 mRNA (PMID 27188386)
- [NOG protein co-treated with trichostatin A co-treated with the compound co-treated with 4-(5-benzo(1,3)dioxol-5-yl-4-pyridin-2-yl-1H-imidazol-2-yl)benzamide] results in increased expression of PKDCC mRNA (PMID 27188386)
- [NOG protein co-treated with trichostatin A co-treated with the compound co-treated with 4-(5-benzo(1,3)dioxol-5-yl-4-pyridin-2-yl-1H-imidazol-2-yl)benzamide] results in increased expression of PKIB mRNA (PMID 27188386)
- [NOG protein co-treated with trichostatin A co-treated with the compound co-treated with 4-(5-benzo(1,3)dioxol-5-yl-4-pyridin-2-yl-1H-imidazol-2-yl)benzamide] results in increased expression of PKM mRNA (PMID 27188386)
- [NOG protein co-treated with trichostatin A co-treated with the compound co-treated with 4-(5-benzo(1,3)dioxol-5-yl-4-pyridin-2-yl-1H-imidazol-2-yl)benzamide] results in increased expression of PKP2 mRNA (PMID 27188386)
- [NOG protein co-treated with trichostatin A co-treated with the compound co-treated with 4-(5-benzo(1,3)dioxol-5-yl-4-pyridin-2-yl-1H-imidazol-2-yl)benzamide] results in increased expression of PLA2G2A mRNA (PMID 27188386)
- [NOG protein co-treated with trichostatin A co-treated with the compound co-treated with 4-(5-benzo(1,3)dioxol-5-yl-4-pyridin-2-yl-1H-imidazol-2-yl)benzamide] results in increased expression of PLA2G4A mRNA (PMID 27188386)
- [NOG protein co-treated with trichostatin A co-treated with the compound co-treated with 4-(5-benzo(1,3)dioxol-5-yl-4-pyridin-2-yl-1H-imidazol-2-yl)benzamide] results in increased expression of PLA2G7 mRNA (PMID 27188386)
- [NOG protein co-treated with trichostatin A co-treated with the compound co-treated with 4-(5-benzo(1,3)dioxol-5-yl-4-pyridin-2-yl-1H-imidazol-2-yl)benzamide] results in increased expression of PLAAT1 mRNA (PMID 27188386)
- [NOG protein co-treated with trichostatin A co-treated with the compound co-treated with 4-(5-benzo(1,3)dioxol-5-yl-4-pyridin-2-yl-1H-imidazol-2-yl)benzamide] results in increased expression of PLAT mRNA (PMID 27188386)
- [NOG protein co-treated with trichostatin A co-treated with the compound co-treated with 4-(5-benzo(1,3)dioxol-5-yl-4-pyridin-2-yl-1H-imidazol-2-yl)benzamide] results in increased expression of PLAU mRNA (PMID 27188386)
- [NOG protein co-treated with trichostatin A co-treated with the compound co-treated with 4-(5-benzo(1,3)dioxol-5-yl-4-pyridin-2-yl-1H-imidazol-2-yl)benzamide] results in increased expression of PLCE1 mRNA (PMID 27188386)
- [NOG protein co-treated with trichostatin A co-treated with the compound co-treated with 4-(5-benzo(1,3)dioxol-5-yl-4-pyridin-2-yl-1H-imidazol-2-yl)benzamide] results in increased expression of PLCXD3 mRNA (PMID 27188386)
- [NOG protein co-treated with trichostatin A co-treated with the compound co-treated with 4-(5-benzo(1,3)dioxol-5-yl-4-pyridin-2-yl-1H-imidazol-2-yl)benzamide] results in increased expression of PLEKHA8 mRNA (PMID 27188386)
- [NOG protein co-treated with trichostatin A co-treated with the compound co-treated with 4-(5-benzo(1,3)dioxol-5-yl-4-pyridin-2-yl-1H-imidazol-2-yl)benzamide] results in increased expression of PLK2 mRNA (PMID 27188386)
- [NOG protein co-treated with trichostatin A co-treated with the compound co-treated with 4-(5-benzo(1,3)dioxol-5-yl-4-pyridin-2-yl-1H-imidazol-2-yl)benzamide] results in increased expression of PLOD2 mRNA (PMID 27188386)
- [NOG protein co-treated with trichostatin A co-treated with the compound co-treated with 4-(5-benzo(1,3)dioxol-5-yl-4-pyridin-2-yl-1H-imidazol-2-yl)benzamide] results in increased expression of PLP1 mRNA (PMID 27188386)
- [NOG protein co-treated with trichostatin A co-treated with the compound co-treated with 4-(5-benzo(1,3)dioxol-5-yl-4-pyridin-2-yl-1H-imidazol-2-yl)benzamide] results in increased expression of PLPP2 mRNA (PMID 27188386)
- [NOG protein co-treated with trichostatin A co-treated with the compound co-treated with 4-(5-benzo(1,3)dioxol-5-yl-4-pyridin-2-yl-1H-imidazol-2-yl)benzamide] results in increased expression of PLS3 mRNA (PMID 27188386)
- [NOG protein co-treated with trichostatin A co-treated with the compound co-treated with 4-(5-benzo(1,3)dioxol-5-yl-4-pyridin-2-yl-1H-imidazol-2-yl)benzamide] results in increased expression of PLSCR1 mRNA (PMID 27188386)
- [NOG protein co-treated with trichostatin A co-treated with the compound co-treated with 4-(5-benzo(1,3)dioxol-5-yl-4-pyridin-2-yl-1H-imidazol-2-yl)benzamide] results in increased expression of PLXNA2 mRNA (PMID 27188386)
- [NOG protein co-treated with trichostatin A co-treated with the compound co-treated with 4-(5-benzo(1,3)dioxol-5-yl-4-pyridin-2-yl-1H-imidazol-2-yl)benzamide] results in increased expression of POLR3G mRNA (PMID 27188386)
- [NOG protein co-treated with trichostatin A co-treated with the compound co-treated with 4-(5-benzo(1,3)dioxol-5-yl-4-pyridin-2-yl-1H-imidazol-2-yl)benzamide] results in increased expression of POSTN mRNA (PMID 27188386)
- [NOG protein co-treated with trichostatin A co-treated with the compound co-treated with 4-(5-benzo(1,3)dioxol-5-yl-4-pyridin-2-yl-1H-imidazol-2-yl)benzamide] results in increased expression of POU5F1B mRNA (PMID 27188386)
- [NOG protein co-treated with trichostatin A co-treated with the compound co-treated with 4-(5-benzo(1,3)dioxol-5-yl-4-pyridin-2-yl-1H-imidazol-2-yl)benzamide] results in increased expression of POU5F1P3 mRNA (PMID 27188386)
- [NOG protein co-treated with trichostatin A co-treated with the compound co-treated with 4-(5-benzo(1,3)dioxol-5-yl-4-pyridin-2-yl-1H-imidazol-2-yl)benzamide] results in increased expression of POU5F1P4 mRNA (PMID 27188386)
- [NOG protein co-treated with trichostatin A co-treated with the compound co-treated with 4-(5-benzo(1,3)dioxol-5-yl-4-pyridin-2-yl-1H-imidazol-2-yl)benzamide] results in increased expression of PPARGC1B mRNA (PMID 27188386)
- [NOG protein co-treated with trichostatin A co-treated with the compound co-treated with 4-(5-benzo(1,3)dioxol-5-yl-4-pyridin-2-yl-1H-imidazol-2-yl)benzamide] results in increased expression of PPIB mRNA (PMID 27188386)
- [NOG protein co-treated with trichostatin A co-treated with the compound co-treated with 4-(5-benzo(1,3)dioxol-5-yl-4-pyridin-2-yl-1H-imidazol-2-yl)benzamide] results in increased expression of PPIC mRNA (PMID 27188386)
- [NOG protein co-treated with trichostatin A co-treated with the compound co-treated with 4-(5-benzo(1,3)dioxol-5-yl-4-pyridin-2-yl-1H-imidazol-2-yl)benzamide] results in increased expression of PPM1H mRNA (PMID 27188386)

Compound: dorsomorphin (MeSH C516138)
